MNXR110969: phenylglyoxylyl-CoA hydrolase

Reaction: H(+) + CoA + phenylglyoxylate = phenylglyoxylyl-CoA + H2O
Mass and charge balanced.
EC numbers: 3.1.2.25 (phenylacetyl-CoA hydrolase)

The same reaction in each source database:
- KEGG R07294 (phenylglyoxylyl-CoA hydrolase): Phenylglyoxylyl-CoA + H2O <=> alpha-Oxo-benzeneacetic acid + CoA
- MetaCyc 3.1.2.25-RXN: phenylglyoxylyl-CoA + H2O => phenylglyoxylate + H+ + coenzyme A
- Rhea 15337: phenylglyoxylyl-CoA + H2O = phenylglyoxylate + CoA + H(+)
- ModelSEED rxn05047 (phenylglyoxylyl-CoA hydrolase; R07294; phenylacetyl-CoA hydrolase): H2O + Phenylglyoxylyl-CoA = CoA + H+ + Benzoylformate
